Curated chemical-gene interactions, Comparative Toxicogenomics Database
Organism: Homo sapiens

The compound results in decreased expression of mRNA:
- MT-ATP6, MT-CO2, MT-CYB, MT-ND3 (PMID 31505000)

Interactions in context:
- RRM1 affects the susceptibility to the compound (PMID 31505000)
- SLC29A1 affects the susceptibility to the compound (PMID 31505000)
- SLC29A3 protein affects the transport of the compound (PMID 19164483)
- TK2 affects the susceptibility to the compound (PMID 31505000)

Effects on cell and tissue processes:
- the compound affects ATP metabolic process, in Liver, Cell Line, Tumor (PMID 32730777)
- [the compound affects ATP metabolic process] which results in decreased abundance of Adenosine Triphosphate, in Liver, Cell Line, Tumor (PMID 32730777)
- the compound results in increased cell death, in Hepatocytes, Cells, Cultured (PMID 28919358)
- the compound results in decreased cell population proliferation, in Hepatocytes, Cells, Cultured (PMID 28919358)
- the compound results in decreased mitochondrial electron transport, cytochrome c to oxygen, in Liver, Cell Line, Tumor (PMID 32730777)
- the compound results in decreased mitochondrial electron transport, NADH to ubiquinone, in Liver, Cell Line, Tumor (PMID 32730777)
- the compound results in decreased mitochondrial electron transport, succinate to ubiquinone, in Liver, Cell Line, Tumor (PMID 32730777)
- the compound results in increased negative regulation of cellular respiration, in Liver, Cell Line, Tumor, Mitochondria (PMID 32730777)
- the compound results in increased negative regulation of mitochondrial DNA replication, in Liver, Cell Line, Tumor (PMID 32730777)
- the compound results in increased positive regulation of apoptotic process, in Hepatocytes, Cells, Cultured (PMID 31505000)
- the compound results in increased positive regulation of cell death, in Liver, Cell Line, Tumor (PMID 32730777)
- the compound results in increased positive regulation of cytolysis, in Liver, Cell Line, Tumor (PMID 32730777)
- [the compound results in increased positive regulation of reactive oxygen species biosynthetic process] which results in increased abundance of Reactive Oxygen Species, in Hepatocytes, Cells, Cultured (PMID 31505000)
- the compound affects protein metabolic process, in Liver, Cell Line, Tumor (PMID 32730777)
- the compound affects regulation of mitochondrial membrane potential, in Liver, Cell Line, Mitochondria (PMID 37046073)

Compound: fialuridine (MeSH C043457)
